Old and New Players of Inflammation and Their Relationship With Cancer Development
Old and New Players of Inflammation and Their Relationship With Cancer Development. Rodolfo Chavez-Dominguez, et al. Front Oncol. 2021;11:722999. PMC8645998, F2

Molecular pathways linking inflammation and cancer. Chronic inflammation acts as an extrinsic pathway for cancer development. In tissue cells, genetic and epigenetic alterations act as intrinsic pathway to induce cell transformation. Both pathways impact on the activation of transcription factors that support inflammation and tumorigenesis. Created with Biorender.com.
